4-Nitroquinoline-1-oxide
Cyprinus carpio, Comparative Toxicogenomics Database, MeSH D015112

Effects on cell and tissue processes:
- 4-Nitroquinoline-1-oxide results in increased micronucleus organization, in Brain, Cells, Cultured (PMID 32700163)
